MNXR201058: reaction in the MetaNetX namespace

Reaction: reduced [NADPH--hemoprotein reductase] + O2 + N-(8'-hydroxygeranyl)-L-glutamate = oxidized [NADPH--hemoprotein reductase] + N-(8'-oxogeranyl)-L-glutamate + 2 H2O
Not balanced or not checked.
Compounds:
- reduced [NADPH--hemoprotein reductase] (MNXM1090405; rheaG:11964)
- O2 (MNXM735438; chebi:15379), O2, charge 0, SMILES O=O
- N-(8'-hydroxygeranyl)-L-glutamate (MNXM819556; chebi:176971), C15H24NO5, charge -1, SMILES C/C(=C\CC/C(C)=C/C[NH2+][C@@H](CCC(=O)[O-])C(=O)[O-])CO
- oxidized [NADPH--hemoprotein reductase] (MNXM1090406; rheaG:11965)
- N-(8'-oxogeranyl)-L-glutamate (MNXM819557; chebi:176972), C15H22NO5, charge -1, SMILES C/C(C=O)=C\CC/C(C)=C/C[NH2+][C@@H](CCC(=O)[O-])C(=O)[O-]
- H2O (WATER; mnx:WATER), H2O, charge 0, SMILES [H]O[H]

The same reaction in each source database:
- Rhea 68164: N-(8'-hydroxygeranyl)-L-glutamate + reduced [NADPH--hemoprotein reductase] + O2 = N-(8'-oxogeranyl)-L-glutamate + oxidized [NADPH--hemoprotein reductase] + 2 H2O + H(+)
